Pathway figure: Metabolic pathway of D-xylitol in yeasts
Paper: Microbial and Bioconversion Production of D-xylitol and Its Detection and Application. Xi Chen, et al. Int J Biol Sci. 2010;6(7):834-844. PMC3005349, Figure 2
Candidate Homo sapiens genes, from OCR of the figure and alias matching: XK, XDH, WDTC1
